One subsystem of Smallbone2013 - Yeast metabolic model with linlog rate law (BioModels BIOMD0000000471), a genome-scale metabolic model of Saccharomyces cerevisiae S288C: 1 reaction.
The model assigns no subsystems; reactions are grouped by the KEGG pathway of their KEGG reaction, so a group may be only a fragment of its pathway.

- acetyl-CoA + ATP + bicarbonate <=> ADP + malonyl-CoA + phosphate in the cell. acetyl-Coa carboxylase, no gene assigned.

Subsystem: Aflatoxin biosynthesis